Organism: Homo sapiens

Regulation collected from pathway and interaction resources:
RELA (Transcription factor p65) activates [this gene product] [Cui2007, HINT, Wang; PMID 12820969, 14527995, 15223809, 15485852, 15489293, 15494311, 17447895, 18045535, 18694960, 19064995, 19173296, 19837667, 19903813, 21131967, 21399639]
ELAVL1 (ELAV-like protein 1) activates [this gene product] [HINT, SPIKE; PMID 15514971, 18650551, 19591856]
EP300 (Histone acetyltransferase p300) activates [this gene product] [HINT, Wang; PMID 11940655, 15286281, 15494311]
PF4 (Platelet factor 4) inhibits [this gene product] [HINT, HPRD, InnateDB, Wang; PMID 12586630, 15531763, 28381538]
EGR1 (Early growth response protein 1) inhibits [this gene product] [HINT, Wang; PMID 18988806, 19837667]
ELANE (Neutrophil elastase) activates [this gene product] [InnateDB, Wang; PMID 9029135]
MIR17HG (Putative microRNA 17 host gene protein) inhibits [this gene product] [SPIKE; PMID 20406904]
NFE2L2 (Nuclear factor erythroid 2-related factor 2) acts on [this gene product] [NRF2ome; PMID 16220540]
Signalling regulators without a cited paper, each activates [this gene product]: ADIPOQ, BCL2L1, CD40LG, CREBBP, CSF2, CTNNB1, CXCL1, EDN1, EGFR, ELF4, ETS1, F2RL1, F2RL2, FASLG, FOS, FOSL1, FPR1, GHRL, GPI, GRK2, HBEGF, HGF, HMOX1, HSPD1, IGF2, IL10, IL13, IL17A, IL17F, IL1B, IRF5, IRF6, ISYNA1, LIF, MAP2K1, MYC, NFATC1, NFATC2, NFATC3, NOD1, NTS, PHGDH, PPP2CA, PPP2R1A, RAC1, SAA1, STAT3, TCF7L2, TGFB1, TLR4, TLR5, TNF, TNFRSF8, VEGFA [Wang]; IL1A [Cui2007, Wang]; JUN, NFKB1 [KEGG, Wang]; NFKB1+RELA [KEGG-MEDICUS]
Signalling regulators without a cited paper, each inhibits [this gene product]: ATF2, CCL11, CRP, CXCL12, EBP, ESR1, FPR2, HIF1A, IFNG, JUND, MACROH2A1, MAPK11, MAPK14, MAPK3, NKRF, NR3C1, PPIA, PTGER2, TLR2, VIP [Wang]
Signalling regulators without a cited paper, each acts on [this gene product]: CHUK, IKBKB [PhosphoPoint]
NFKB1 complex induces transcription of [this gene product] [CytReg, DoRothEA-A, ExTRI, GOA, HTRI, NTNU.Curated, TFactS, TRRUST; PMID 10080530, 10202011, 10233875, 10348816, 10425270, 10462040, 10477716, 10505790, 10506755, 10530453, 10553038, 10582705, 10593907, 10638705, 10677576, 10745031, 10775461, 10775602, 10817569, 10878365, 10928981, 10969814, 10975857, 10995388, 11071890, 11080497, 11096450, 11120852, 11254583, 11297551, 11342414, 11399048, 11410524, 11440632, 11470867, 11512674, 11564889, 11574537, 11716760, 11864912, 11953364, 11973337, 11991987, 12038622, 12058956, 12126643, 12163591, 12169272, 12209633, 12218154, 12225945, 12388360, 12471621, 12485925, 12538487, 12584113, 12643600, 12649266, 12707271, 12716652, 12748173, 12759450, 12820969, 12855659, 12883201, 12946434, 1331059, 1401924, 14631383, 14645117, 14670967, 15005855, 15047180, 15057743, 15079071, 15084582, 15126743, 15142865, 15143062, 15208657, 15229109, 15240737, 15289496, 15337758, 15350531, 15355994, 15372276, 15387324, 15517885, 15531761, 15688424, 15722553, 15879558, 15917399, 15945132, 15950427, 15958549, 16004996, 16105834, 16107255, 16273337, 16299055, 16306601, 16325549, 16418726, 16455661, 16553947, 16632517, 16701870, 16764699, 16803583, 16809637, 16818736, 16829531, 16870149, 16989899, 17035306, 17040605, 17041011, 17045242, 17189320, 17207890, 17276517, 17362989, 17371260, 17391980, 17565687, 17586662, 17636245, 17823304, 17845418, 17917246, 17932106, 17997161, 18034886, 18045535, 18074095, 18079491, 18178551, 18184679, 18199703, 18221537, 18281166, 18309103, 18316612, 18362169, 18467491, 18669446, 18723827, 18728240, 18772138, 18786178, 18824136, 18850010, 18996370, 19064995, 19132242, 19173296, 19376732, 19411311, 19446037, 19448676, 19648110, 19668231, 19732956, 19733855, 19734226, 19779021, 19786024, 19837667, 19914270, 19966855, 19967052, 20038977, 20053934, 20194077, 20388952, 20696864, 21131967, 21148790, 21255844, 21343296, 21665565, 21895606, 22031506, 22031759, 22043704, 22340043, 22685373, 22772035, 22848596, 22891766, 23314369, 23378578, 23386688, 23637609, 23808420, 23894194, 24048734, 24129565, 24337575, 24554449, 24634218, 24770886, 26340924, 26618242, 27076634, 27371733, 27856305, 28283022, 7876168, 7981153, 8035808, 8175759, 8234276, 8413215, 8413306, 8530498, 8617886, 8878392, 8969274, 8970976, 8999951, 9125224, 9188651, 9271387, 9388261, 9431991, 9461540, 9593012, 9698090, 9731513, 9761780, 9830008]
NFKB1+NFKB2 complex induces transcription of [this gene product] [CytReg, DoRothEA-A, ExTRI, GOA, HTRI, NTNU.Curated, TFactS, TRRUST; PMID 10080530, 10202011, 10233875, 10348816, 10425270, 10462040, 10477716, 10505790, 10506755, 10530453, 10553038, 10582705, 10593907, 10638705, 10677576, 10745031, 10775461, 10775602, 10817569, 10878365, 10928981, 10969814, 10975857, 10995388, 11071890, 11080497, 11096450, 11120852, 11254583, 11297551, 11342414, 11399048, 11410524, 11440632, 11470867, 11512674, 11564889, 11574537, 11716760, 11864912, 11953364, 11973337, 11991987, 12038622, 12058956, 12126643, 12163591, 12169272, 12209633, 12218154, 12225945, 12388360, 12471621, 12485925, 12538487, 12584113, 12643600, 12649266, 12707271, 12716652, 12748173, 12759450, 12820969, 12855659, 12883201, 12946434, 1331059, 1401924, 14631383, 14645117, 14670967, 15005855, 15047180, 15057743, 15079071, 15084582, 15126743, 15142865, 15143062, 15208657, 15229109, 15240737, 15289496, 15337758, 15350531, 15355994, 15372276, 15387324, 15517885, 15531761, 15688424, 15722553, 15879558, 15917399, 15945132, 15950427, 15958549, 16004996, 16105834, 16107255, 16273337, 16299055, 16306601, 16325549, 16418726, 16455661, 16553947, 16632517, 16701870, 16764699, 16803583, 16809637, 16818736, 16829531, 16870149, 16989899, 17035306, 17040605, 17041011, 17045242, 17189320, 17207890, 17276517, 17362989, 17371260, 17391980, 17565687, 17586662, 17636245, 17823304, 17845418, 17917246, 17932106, 17997161, 18034886, 18045535, 18074095, 18079491, 18178551, 18184679, 18199703, 18221537, 18281166, 18309103, 18316612, 18362169, 18467491, 18669446, 18723827, 18728240, 18772138, 18786178, 18824136, 18850010, 18996370, 19064995, 19132242, 19173296, 19376732, 19411311, 19446037, 19448676, 19648110, 19668231, 19732956, 19733855, 19734226, 19779021, 19786024, 19837667, 19914270, 19966855, 19967052, 20038977, 20053934, 20194077, 20388952, 20696864, 21131967, 21148790, 21255844, 21343296, 21665565, 21895606, 22031506, 22031759, 22043704, 22340043, 22685373, 22772035, 22848596, 22891766, 23314369, 23378578, 23386688, 23637609, 23808420, 23894194, 24048734, 24129565, 24337575, 24554449, 24634218, 24770886, 26340924, 26618242, 27076634, 27371733, 27856305, 28283022, 7876168, 7981153, 8035808, 8175759, 8234276, 8413215, 8413306, 8530498, 8617886, 8878392, 8969274, 8970976, 8999951, 9125224, 9188651, 9271387, 9388261, 9431991, 9461540, 9593012, 9698090, 9731513, 9761780, 9830008]
NFKB1+REL complex induces transcription of [this gene product] [CytReg, DoRothEA-A, ExTRI, GOA, HTRI, NTNU.Curated, TFactS, TRRUST; PMID 10080530, 10202011, 10233875, 10348816, 10425270, 10462040, 10477716, 10505790, 10506755, 10530453, 10553038, 10582705, 10593907, 10638705, 10677576, 10745031, 10775461, 10775602, 10817569, 10878365, 10928981, 10969814, 10975857, 10995388, 11071890, 11080497, 11096450, 11120852, 11254583, 11297551, 11342414, 11399048, 11410524, 11440632, 11470867, 11512674, 11564889, 11574537, 11716760, 11864912, 11953364, 11973337, 11991987, 12038622, 12058956, 12126643, 12163591, 12169272, 12209633, 12218154, 12225945, 12388360, 12471621, 12485925, 12538487, 12584113, 12643600, 12649266, 12707271, 12716652, 12748173, 12759450, 12820969, 12855659, 12883201, 12946434, 1331059, 1401924, 14631383, 14645117, 14670967, 15005855, 15047180, 15057743, 15079071, 15084582, 15126743, 15142865, 15143062, 15208657, 15229109, 15240737, 15289496, 15337758, 15350531, 15355994, 15372276, 15387324, 15517885, 15531761, 15688424, 15722553, 15879558, 15917399, 15945132, 15950427, 15958549, 16004996, 16105834, 16107255, 16273337, 16299055, 16306601, 16325549, 16418726, 16455661, 16553947, 16632517, 16701870, 16764699, 16803583, 16809637, 16818736, 16829531, 16870149, 16989899, 17035306, 17040605, 17041011, 17045242, 17189320, 17207890, 17276517, 17362989, 17371260, 17391980, 17565687, 17586662, 17636245, 17823304, 17845418, 17917246, 17932106, 17997161, 18034886, 18045535, 18074095, 18079491, 18178551, 18184679, 18199703, 18221537, 18281166, 18309103, 18316612, 18362169, 18467491, 18669446, 18723827, 18728240, 18772138, 18786178, 18824136, 18850010, 18996370, 19064995, 19132242, 19173296, 19376732, 19411311, 19446037, 19448676, 19648110, 19668231, 19732956, 19733855, 19734226, 19779021, 19786024, 19837667, 19914270, 19966855, 19967052, 20038977, 20053934, 20194077, 20388952, 20696864, 21131967, 21148790, 21255844, 21343296, 21665565, 21895606, 22031506, 22031759, 22043704, 22340043, 22685373, 22772035, 22848596, 22891766, 23314369, 23378578, 23386688, 23637609, 23808420, 23894194, 24048734, 24129565, 24337575, 24554449, 24634218, 24770886, 26340924, 26618242, 27076634, 27371733, 27856305, 28283022, 7876168, 7981153, 8035808, 8175759, 8234276, 8413215, 8413306, 8530498, 8617886, 8878392, 8969274, 8970976, 8999951, 9125224, 9188651, 9271387, 9388261, 9431991, 9461540, 9593012, 9698090, 9731513, 9761780, 9830008]
NFKB1+RELA complex induces transcription of [this gene product] [CytReg, DoRothEA-A, ExTRI, GOA, HTRI, KEGG-MEDICUS, NTNU.Curated, TFactS, TRRUST; PMID 10080530, 10202011, 10233875, 10348816, 10425270, 10462040, 10477716, 10505790, 10506755, 10530453, 10553038, 10582705, 10593907, 10638705, 10677576, 10745031, 10775461, 10775602, 10817569, 10878365, 10928981, 10969814, 10975857, 10995388, 11071890, 11080497, 11096450, 11120852, 11254583, 11297551, 11342414, 11399048, 11410524, 11440632, 11470867, 11512674, 11564889, 11574537, 11716760, 11864912, 11953364, 11973337, 11991987, 12038622, 12058956, 12126643, 12163591, 12169272, 12209633, 12218154, 12225945, 12388360, 12471621, 12485925, 12538487, 12584113, 12643600, 12649266, 12707271, 12716652, 12748173, 12759450, 12820969, 12855659, 12883201, 12946434, 1331059, 1401924, 14631383, 14645117, 14670967, 15005855, 15047180, 15057743, 15079071, 15084582, 15126743, 15142865, 15143062, 15208657, 15229109, 15240737, 15289496, 15337758, 15350531, 15355994, 15372276, 15387324, 15517885, 15531761, 15688424, 15722553, 15879558, 15917399, 15945132, 15950427, 15958549, 16004996, 16105834, 16107255, 16273337, 16299055, 16306601, 16325549, 16418726, 16455661, 16553947, 16632517, 16701870, 16764699, 16803583, 16809637, 16818736, 16829531, 16870149, 16989899, 17035306, 17040605, 17041011, 17045242, 17189320, 17207890, 17276517, 17362989, 17371260, 17391980, 17565687, 17586662, 17636245, 17823304, 17845418, 17917246, 17932106, 17997161, 18034886, 18045535, 18074095, 18079491, 18178551, 18184679, 18199703, 18221537, 18281166, 18309103, 18316612, 18362169, 18467491, 18669446, 18723827, 18728240, 18772138, 18786178, 18824136, 18850010, 18996370, 19064995, 19132242, 19173296, 19376732, 19411311, 19446037, 19448676, 19648110, 19668231, 19732956, 19733855, 19734226, 19779021, 19786024, 19837667, 19914270, 19966855, 19967052, 20038977, 20053934, 20194077, 20388952, 20696864, 21131967, 21148790, 21255844, 21343296, 21665565, 21895606, 22031506, 22031759, 22043704, 22340043, 22685373, 22772035, 22848596, 22891766, 23314369, 23378578, 23386688, 23637609, 23808420, 23894194, 24048734, 24129565, 24337575, 24554449, 24634218, 24770886, 26340924, 26618242, 27076634, 27371733, 27856305, 28283022, 7876168, 7981153, 8035808, 8175759, 8234276, 8413215, 8413306, 8530498, 8617886, 8878392, 8969274, 8970976, 8999951, 9125224, 9188651, 9271387, 9388261, 9431991, 9461540, 9593012, 9698090, 9731513, 9761780, 9830008]
NFKB1+RELB complex induces transcription of [this gene product] [CytReg, DoRothEA-A, ExTRI, GOA, HTRI, NTNU.Curated, TFactS, TRRUST; PMID 10080530, 10202011, 10233875, 10348816, 10425270, 10462040, 10477716, 10505790, 10506755, 10530453, 10553038, 10582705, 10593907, 10638705, 10677576, 10745031, 10775461, 10775602, 10817569, 10878365, 10928981, 10969814, 10975857, 10995388, 11071890, 11080497, 11096450, 11120852, 11254583, 11297551, 11342414, 11399048, 11410524, 11440632, 11470867, 11512674, 11564889, 11574537, 11716760, 11864912, 11953364, 11973337, 11991987, 12038622, 12058956, 12126643, 12163591, 12169272, 12209633, 12218154, 12225945, 12388360, 12471621, 12485925, 12538487, 12584113, 12643600, 12649266, 12707271, 12716652, 12748173, 12759450, 12820969, 12855659, 12883201, 12946434, 1331059, 1401924, 14631383, 14645117, 14670967, 15005855, 15047180, 15057743, 15079071, 15084582, 15126743, 15142865, 15143062, 15208657, 15229109, 15240737, 15289496, 15337758, 15350531, 15355994, 15372276, 15387324, 15517885, 15531761, 15688424, 15722553, 15879558, 15917399, 15945132, 15950427, 15958549, 16004996, 16105834, 16107255, 16273337, 16299055, 16306601, 16325549, 16418726, 16455661, 16553947, 16632517, 16701870, 16764699, 16803583, 16809637, 16818736, 16829531, 16870149, 16989899, 17035306, 17040605, 17041011, 17045242, 17189320, 17207890, 17276517, 17362989, 17371260, 17391980, 17565687, 17586662, 17636245, 17823304, 17845418, 17917246, 17932106, 17997161, 18034886, 18045535, 18074095, 18079491, 18178551, 18184679, 18199703, 18221537, 18281166, 18309103, 18316612, 18362169, 18467491, 18669446, 18723827, 18728240, 18772138, 18786178, 18824136, 18850010, 18996370, 19064995, 19132242, 19173296, 19376732, 19411311, 19446037, 19448676, 19648110, 19668231, 19732956, 19733855, 19734226, 19779021, 19786024, 19837667, 19914270, 19966855, 19967052, 20038977, 20053934, 20194077, 20388952, 20696864, 21131967, 21148790, 21255844, 21343296, 21665565, 21895606, 22031506, 22031759, 22043704, 22340043, 22685373, 22772035, 22848596, 22891766, 23314369, 23378578, 23386688, 23637609, 23808420, 23894194, 24048734, 24129565, 24337575, 24554449, 24634218, 24770886, 26340924, 26618242, 27076634, 27371733, 27856305, 28283022, 7876168, 7981153, 8035808, 8175759, 8234276, 8413215, 8413306, 8530498, 8617886, 8878392, 8969274, 8970976, 8999951, 9125224, 9188651, 9271387, 9388261, 9431991, 9461540, 9593012, 9698090, 9731513, 9761780, 9830008]
NFKB2 complex induces transcription of [this gene product] [CytReg, DoRothEA-A, ExTRI, GOA, HTRI, NTNU.Curated, TFactS, TRRUST; PMID 10080530, 10202011, 10233875, 10348816, 10425270, 10462040, 10477716, 10505790, 10506755, 10530453, 10553038, 10582705, 10593907, 10638705, 10677576, 10745031, 10775461, 10775602, 10817569, 10878365, 10928981, 10969814, 10975857, 10995388, 11071890, 11080497, 11096450, 11120852, 11254583, 11297551, 11342414, 11399048, 11410524, 11440632, 11470867, 11512674, 11564889, 11574537, 11716760, 11864912, 11953364, 11973337, 11991987, 12038622, 12058956, 12126643, 12163591, 12169272, 12209633, 12218154, 12225945, 12388360, 12471621, 12485925, 12538487, 12584113, 12643600, 12649266, 12707271, 12716652, 12748173, 12759450, 12820969, 12855659, 12883201, 12946434, 1331059, 1401924, 14631383, 14645117, 14670967, 15005855, 15047180, 15057743, 15079071, 15084582, 15126743, 15142865, 15143062, 15208657, 15229109, 15240737, 15289496, 15337758, 15350531, 15355994, 15372276, 15387324, 15517885, 15531761, 15688424, 15722553, 15879558, 15917399, 15945132, 15950427, 15958549, 16004996, 16105834, 16107255, 16273337, 16299055, 16306601, 16325549, 16418726, 16455661, 16553947, 16632517, 16701870, 16764699, 16803583, 16809637, 16818736, 16829531, 16870149, 16989899, 17035306, 17040605, 17041011, 17045242, 17189320, 17207890, 17276517, 17362989, 17371260, 17391980, 17565687, 17586662, 17636245, 17823304, 17845418, 17917246, 17932106, 17997161, 18034886, 18045535, 18074095, 18079491, 18178551, 18184679, 18199703, 18221537, 18281166, 18309103, 18316612, 18362169, 18467491, 18669446, 18723827, 18728240, 18772138, 18786178, 18824136, 18850010, 18996370, 19064995, 19132242, 19173296, 19376732, 19411311, 19446037, 19448676, 19648110, 19668231, 19732956, 19733855, 19734226, 19779021, 19786024, 19837667, 19914270, 19966855, 19967052, 20038977, 20053934, 20194077, 20388952, 20696864, 21131967, 21148790, 21255844, 21343296, 21665565, 21895606, 22031506, 22031759, 22043704, 22340043, 22685373, 22772035, 22848596, 22891766, 23314369, 23378578, 23386688, 23637609, 23808420, 23894194, 24048734, 24129565, 24337575, 24554449, 24634218, 24770886, 26340924, 26618242, 27076634, 27371733, 27856305, 28283022, 7876168, 7981153, 8035808, 8175759, 8234276, 8413215, 8413306, 8530498, 8617886, 8878392, 8969274, 8970976, 8999951, 9125224, 9188651, 9271387, 9388261, 9431991, 9461540, 9593012, 9698090, 9731513, 9761780, 9830008]
NFKB2+REL complex induces transcription of [this gene product] [CytReg, DoRothEA-A, ExTRI, GOA, HTRI, NTNU.Curated, TFactS, TRRUST; PMID 10080530, 10202011, 10233875, 10348816, 10425270, 10462040, 10477716, 10505790, 10506755, 10530453, 10553038, 10582705, 10593907, 10638705, 10677576, 10745031, 10775461, 10775602, 10817569, 10878365, 10928981, 10969814, 10975857, 10995388, 11071890, 11080497, 11096450, 11120852, 11254583, 11297551, 11342414, 11399048, 11410524, 11440632, 11470867, 11512674, 11564889, 11574537, 11716760, 11864912, 11953364, 11973337, 11991987, 12038622, 12058956, 12126643, 12163591, 12169272, 12209633, 12218154, 12225945, 12388360, 12471621, 12485925, 12538487, 12584113, 12643600, 12649266, 12707271, 12716652, 12748173, 12759450, 12820969, 12855659, 12883201, 12946434, 1331059, 1401924, 14631383, 14645117, 14670967, 15005855, 15047180, 15057743, 15079071, 15084582, 15126743, 15142865, 15143062, 15208657, 15229109, 15240737, 15289496, 15337758, 15350531, 15355994, 15372276, 15387324, 15517885, 15531761, 15688424, 15722553, 15879558, 15917399, 15945132, 15950427, 15958549, 16004996, 16105834, 16107255, 16273337, 16299055, 16306601, 16325549, 16418726, 16455661, 16553947, 16632517, 16701870, 16764699, 16803583, 16809637, 16818736, 16829531, 16870149, 16989899, 17035306, 17040605, 17041011, 17045242, 17189320, 17207890, 17276517, 17362989, 17371260, 17391980, 17565687, 17586662, 17636245, 17823304, 17845418, 17917246, 17932106, 17997161, 18034886, 18045535, 18074095, 18079491, 18178551, 18184679, 18199703, 18221537, 18281166, 18309103, 18316612, 18362169, 18467491, 18669446, 18723827, 18728240, 18772138, 18786178, 18824136, 18850010, 18996370, 19064995, 19132242, 19173296, 19376732, 19411311, 19446037, 19448676, 19648110, 19668231, 19732956, 19733855, 19734226, 19779021, 19786024, 19837667, 19914270, 19966855, 19967052, 20038977, 20053934, 20194077, 20388952, 20696864, 21131967, 21148790, 21255844, 21343296, 21665565, 21895606, 22031506, 22031759, 22043704, 22340043, 22685373, 22772035, 22848596, 22891766, 23314369, 23378578, 23386688, 23637609, 23808420, 23894194, 24048734, 24129565, 24337575, 24554449, 24634218, 24770886, 26340924, 26618242, 27076634, 27371733, 27856305, 28283022, 7876168, 7981153, 8035808, 8175759, 8234276, 8413215, 8413306, 8530498, 8617886, 8878392, 8969274, 8970976, 8999951, 9125224, 9188651, 9271387, 9388261, 9431991, 9461540, 9593012, 9698090, 9731513, 9761780, 9830008]
NFKB2+RELA complex induces transcription of [this gene product] [CytReg, DoRothEA-A, ExTRI, GOA, HTRI, NTNU.Curated, TFactS, TRRUST; PMID 10080530, 10202011, 10233875, 10348816, 10425270, 10462040, 10477716, 10505790, 10506755, 10530453, 10553038, 10582705, 10593907, 10638705, 10677576, 10745031, 10775461, 10775602, 10817569, 10878365, 10928981, 10969814, 10975857, 10995388, 11071890, 11080497, 11096450, 11120852, 11254583, 11297551, 11342414, 11399048, 11410524, 11440632, 11470867, 11512674, 11564889, 11574537, 11716760, 11864912, 11953364, 11973337, 11991987, 12038622, 12058956, 12126643, 12163591, 12169272, 12209633, 12218154, 12225945, 12388360, 12471621, 12485925, 12538487, 12584113, 12643600, 12649266, 12707271, 12716652, 12748173, 12759450, 12820969, 12855659, 12883201, 12946434, 1331059, 1401924, 14631383, 14645117, 14670967, 15005855, 15047180, 15057743, 15079071, 15084582, 15126743, 15142865, 15143062, 15208657, 15229109, 15240737, 15289496, 15337758, 15350531, 15355994, 15372276, 15387324, 15517885, 15531761, 15688424, 15722553, 15879558, 15917399, 15945132, 15950427, 15958549, 16004996, 16105834, 16107255, 16273337, 16299055, 16306601, 16325549, 16418726, 16455661, 16553947, 16632517, 16701870, 16764699, 16803583, 16809637, 16818736, 16829531, 16870149, 16989899, 17035306, 17040605, 17041011, 17045242, 17189320, 17207890, 17276517, 17362989, 17371260, 17391980, 17565687, 17586662, 17636245, 17823304, 17845418, 17917246, 17932106, 17997161, 18034886, 18045535, 18074095, 18079491, 18178551, 18184679, 18199703, 18221537, 18281166, 18309103, 18316612, 18362169, 18467491, 18669446, 18723827, 18728240, 18772138, 18786178, 18824136, 18850010, 18996370, 19064995, 19132242, 19173296, 19376732, 19411311, 19446037, 19448676, 19648110, 19668231, 19732956, 19733855, 19734226, 19779021, 19786024, 19837667, 19914270, 19966855, 19967052, 20038977, 20053934, 20194077, 20388952, 20696864, 21131967, 21148790, 21255844, 21343296, 21665565, 21895606, 22031506, 22031759, 22043704, 22340043, 22685373, 22772035, 22848596, 22891766, 23314369, 23378578, 23386688, 23637609, 23808420, 23894194, 24048734, 24129565, 24337575, 24554449, 24634218, 24770886, 26340924, 26618242, 27076634, 27371733, 27856305, 28283022, 7876168, 7981153, 8035808, 8175759, 8234276, 8413215, 8413306, 8530498, 8617886, 8878392, 8969274, 8970976, 8999951, 9125224, 9188651, 9271387, 9388261, 9431991, 9461540, 9593012, 9698090, 9731513, 9761780, 9830008]
NFKB2+RELB complex induces transcription of [this gene product] [CytReg, DoRothEA-A, ExTRI, GOA, HTRI, NTNU.Curated, TFactS, TRRUST; PMID 10080530, 10202011, 10233875, 10348816, 10425270, 10462040, 10477716, 10505790, 10506755, 10530453, 10553038, 10582705, 10593907, 10638705, 10677576, 10745031, 10775461, 10775602, 10817569, 10878365, 10928981, 10969814, 10975857, 10995388, 11071890, 11080497, 11096450, 11120852, 11254583, 11297551, 11342414, 11399048, 11410524, 11440632, 11470867, 11512674, 11564889, 11574537, 11716760, 11864912, 11953364, 11973337, 11991987, 12038622, 12058956, 12126643, 12163591, 12169272, 12209633, 12218154, 12225945, 12388360, 12471621, 12485925, 12538487, 12584113, 12643600, 12649266, 12707271, 12716652, 12748173, 12759450, 12820969, 12855659, 12883201, 12946434, 1331059, 1401924, 14631383, 14645117, 14670967, 15005855, 15047180, 15057743, 15079071, 15084582, 15126743, 15142865, 15143062, 15208657, 15229109, 15240737, 15289496, 15337758, 15350531, 15355994, 15372276, 15387324, 15517885, 15531761, 15688424, 15722553, 15879558, 15917399, 15945132, 15950427, 15958549, 16004996, 16105834, 16107255, 16273337, 16299055, 16306601, 16325549, 16418726, 16455661, 16553947, 16632517, 16701870, 16764699, 16803583, 16809637, 16818736, 16829531, 16870149, 16989899, 17035306, 17040605, 17041011, 17045242, 17189320, 17207890, 17276517, 17362989, 17371260, 17391980, 17565687, 17586662, 17636245, 17823304, 17845418, 17917246, 17932106, 17997161, 18034886, 18045535, 18074095, 18079491, 18178551, 18184679, 18199703, 18221537, 18281166, 18309103, 18316612, 18362169, 18467491, 18669446, 18723827, 18728240, 18772138, 18786178, 18824136, 18850010, 18996370, 19064995, 19132242, 19173296, 19376732, 19411311, 19446037, 19448676, 19648110, 19668231, 19732956, 19733855, 19734226, 19779021, 19786024, 19837667, 19914270, 19966855, 19967052, 20038977, 20053934, 20194077, 20388952, 20696864, 21131967, 21148790, 21255844, 21343296, 21665565, 21895606, 22031506, 22031759, 22043704, 22340043, 22685373, 22772035, 22848596, 22891766, 23314369, 23378578, 23386688, 23637609, 23808420, 23894194, 24048734, 24129565, 24337575, 24554449, 24634218, 24770886, 26340924, 26618242, 27076634, 27371733, 27856305, 28283022, 7876168, 7981153, 8035808, 8175759, 8234276, 8413215, 8413306, 8530498, 8617886, 8878392, 8969274, 8970976, 8999951, 9125224, 9188651, 9271387, 9388261, 9431991, 9461540, 9593012, 9698090, 9731513, 9761780, 9830008]
REL complex induces transcription of [this gene product] [CytReg, DoRothEA-A, ExTRI, GOA, HTRI, NTNU.Curated, TFactS, TRRUST; PMID 10080530, 10202011, 10233875, 10348816, 10425270, 10462040, 10477716, 10505790, 10506755, 10530453, 10553038, 10582705, 10593907, 10638705, 10677576, 10745031, 10775461, 10775602, 10817569, 10878365, 10928981, 10969814, 10975857, 10995388, 11071890, 11080497, 11096450, 11120852, 11254583, 11297551, 11342414, 11399048, 11410524, 11440632, 11470867, 11512674, 11564889, 11574537, 11716760, 11864912, 11953364, 11973337, 11991987, 12038622, 12058956, 12126643, 12163591, 12169272, 12209633, 12218154, 12225945, 12388360, 12471621, 12485925, 12538487, 12584113, 12643600, 12649266, 12707271, 12716652, 12748173, 12759450, 12820969, 12855659, 12883201, 12946434, 1331059, 1401924, 14631383, 14645117, 14670967, 15005855, 15047180, 15057743, 15079071, 15084582, 15126743, 15142865, 15143062, 15208657, 15229109, 15240737, 15289496, 15337758, 15350531, 15355994, 15372276, 15387324, 15517885, 15531761, 15688424, 15722553, 15879558, 15917399, 15945132, 15950427, 15958549, 16004996, 16105834, 16107255, 16273337, 16299055, 16306601, 16325549, 16418726, 16455661, 16553947, 16632517, 16701870, 16764699, 16803583, 16809637, 16818736, 16829531, 16870149, 16989899, 17035306, 17040605, 17041011, 17045242, 17189320, 17207890, 17276517, 17362989, 17371260, 17391980, 17565687, 17586662, 17636245, 17823304, 17845418, 17917246, 17932106, 17997161, 18034886, 18045535, 18074095, 18079491, 18178551, 18184679, 18199703, 18221537, 18281166, 18309103, 18316612, 18362169, 18467491, 18669446, 18723827, 18728240, 18772138, 18786178, 18824136, 18850010, 18996370, 19064995, 19132242, 19173296, 19376732, 19411311, 19446037, 19448676, 19648110, 19668231, 19732956, 19733855, 19734226, 19779021, 19786024, 19837667, 19914270, 19966855, 19967052, 20038977, 20053934, 20194077, 20388952, 20696864, 21131967, 21148790, 21255844, 21343296, 21665565, 21895606, 22031506, 22031759, 22043704, 22340043, 22685373, 22772035, 22848596, 22891766, 23314369, 23378578, 23386688, 23637609, 23808420, 23894194, 24048734, 24129565, 24337575, 24554449, 24634218, 24770886, 26340924, 26618242, 27076634, 27371733, 27856305, 28283022, 7876168, 7981153, 8035808, 8175759, 8234276, 8413215, 8413306, 8530498, 8617886, 8878392, 8969274, 8970976, 8999951, 9125224, 9188651, 9271387, 9388261, 9431991, 9461540, 9593012, 9698090, 9731513, 9761780, 9830008]
RELA complex induces transcription of [this gene product] [CytReg, DoRothEA-A, ExTRI, GOA, HTRI, NTNU.Curated, TFactS, TRRUST; PMID 10080530, 10202011, 10233875, 10348816, 10425270, 10462040, 10477716, 10505790, 10506755, 10530453, 10553038, 10582705, 10593907, 10638705, 10677576, 10745031, 10775461, 10775602, 10817569, 10878365, 10928981, 10969814, 10975857, 10995388, 11071890, 11080497, 11096450, 11120852, 11254583, 11297551, 11342414, 11399048, 11410524, 11440632, 11470867, 11512674, 11564889, 11574537, 11716760, 11864912, 11953364, 11973337, 11991987, 12038622, 12058956, 12126643, 12163591, 12169272, 12209633, 12218154, 12225945, 12388360, 12471621, 12485925, 12538487, 12584113, 12643600, 12649266, 12707271, 12716652, 12748173, 12759450, 12820969, 12855659, 12883201, 12946434, 1331059, 1401924, 14631383, 14645117, 14670967, 15005855, 15047180, 15057743, 15079071, 15084582, 15126743, 15142865, 15143062, 15208657, 15229109, 15240737, 15289496, 15337758, 15350531, 15355994, 15372276, 15387324, 15517885, 15531761, 15688424, 15722553, 15879558, 15917399, 15945132, 15950427, 15958549, 16004996, 16105834, 16107255, 16273337, 16299055, 16306601, 16325549, 16418726, 16455661, 16553947, 16632517, 16701870, 16764699, 16803583, 16809637, 16818736, 16829531, 16870149, 16989899, 17035306, 17040605, 17041011, 17045242, 17189320, 17207890, 17276517, 17362989, 17371260, 17391980, 17565687, 17586662, 17636245, 17823304, 17845418, 17917246, 17932106, 17997161, 18034886, 18045535, 18074095, 18079491, 18178551, 18184679, 18199703, 18221537, 18281166, 18309103, 18316612, 18362169, 18467491, 18669446, 18723827, 18728240, 18772138, 18786178, 18824136, 18850010, 18996370, 19064995, 19132242, 19173296, 19376732, 19411311, 19446037, 19448676, 19648110, 19668231, 19732956, 19733855, 19734226, 19779021, 19786024, 19837667, 19914270, 19966855, 19967052, 20038977, 20053934, 20194077, 20388952, 20696864, 21131967, 21148790, 21255844, 21343296, 21665565, 21895606, 22031506, 22031759, 22043704, 22340043, 22685373, 22772035, 22848596, 22891766, 23314369, 23378578, 23386688, 23637609, 23808420, 23894194, 24048734, 24129565, 24337575, 24554449, 24634218, 24770886, 26340924, 26618242, 27076634, 27371733, 27856305, 28283022, 7876168, 7981153, 8035808, 8175759, 8234276, 8413215, 8413306, 8530498, 8617886, 8878392, 8969274, 8970976, 8999951, 9125224, 9188651, 9271387, 9388261, 9431991, 9461540, 9593012, 9698090, 9731513, 9761780, 9830008]
RELA+RELB complex induces transcription of [this gene product] [CytReg, DoRothEA-A, ExTRI, GOA, HTRI, NTNU.Curated, TFactS, TRRUST; PMID 10080530, 10202011, 10233875, 10348816, 10425270, 10462040, 10477716, 10505790, 10506755, 10530453, 10553038, 10582705, 10593907, 10638705, 10677576, 10745031, 10775461, 10775602, 10817569, 10878365, 10928981, 10969814, 10975857, 10995388, 11071890, 11080497, 11096450, 11120852, 11254583, 11297551, 11342414, 11399048, 11410524, 11440632, 11470867, 11512674, 11564889, 11574537, 11716760, 11864912, 11953364, 11973337, 11991987, 12038622, 12058956, 12126643, 12163591, 12169272, 12209633, 12218154, 12225945, 12388360, 12471621, 12485925, 12538487, 12584113, 12643600, 12649266, 12707271, 12716652, 12748173, 12759450, 12820969, 12855659, 12883201, 12946434, 1331059, 1401924, 14631383, 14645117, 14670967, 15005855, 15047180, 15057743, 15079071, 15084582, 15126743, 15142865, 15143062, 15208657, 15229109, 15240737, 15289496, 15337758, 15350531, 15355994, 15372276, 15387324, 15517885, 15531761, 15688424, 15722553, 15879558, 15917399, 15945132, 15950427, 15958549, 16004996, 16105834, 16107255, 16273337, 16299055, 16306601, 16325549, 16418726, 16455661, 16553947, 16632517, 16701870, 16764699, 16803583, 16809637, 16818736, 16829531, 16870149, 16989899, 17035306, 17040605, 17041011, 17045242, 17189320, 17207890, 17276517, 17362989, 17371260, 17391980, 17565687, 17586662, 17636245, 17823304, 17845418, 17917246, 17932106, 17997161, 18034886, 18045535, 18074095, 18079491, 18178551, 18184679, 18199703, 18221537, 18281166, 18309103, 18316612, 18362169, 18467491, 18669446, 18723827, 18728240, 18772138, 18786178, 18824136, 18850010, 18996370, 19064995, 19132242, 19173296, 19376732, 19411311, 19446037, 19448676, 19648110, 19668231, 19732956, 19733855, 19734226, 19779021, 19786024, 19837667, 19914270, 19966855, 19967052, 20038977, 20053934, 20194077, 20388952, 20696864, 21131967, 21148790, 21255844, 21343296, 21665565, 21895606, 22031506, 22031759, 22043704, 22340043, 22685373, 22772035, 22848596, 22891766, 23314369, 23378578, 23386688, 23637609, 23808420, 23894194, 24048734, 24129565, 24337575, 24554449, 24634218, 24770886, 26340924, 26618242, 27076634, 27371733, 27856305, 28283022, 7876168, 7981153, 8035808, 8175759, 8234276, 8413215, 8413306, 8530498, 8617886, 8878392, 8969274, 8970976, 8999951, 9125224, 9188651, 9271387, 9388261, 9431991, 9461540, 9593012, 9698090, 9731513, 9761780, 9830008]
RELB complex induces transcription of [this gene product] [CytReg, DoRothEA-A, ExTRI, GOA, HTRI, NTNU.Curated, TFactS, TRRUST; PMID 10080530, 10202011, 10233875, 10348816, 10425270, 10462040, 10477716, 10505790, 10506755, 10530453, 10553038, 10582705, 10593907, 10638705, 10677576, 10745031, 10775461, 10775602, 10817569, 10878365, 10928981, 10969814, 10975857, 10995388, 11071890, 11080497, 11096450, 11120852, 11254583, 11297551, 11342414, 11399048, 11410524, 11440632, 11470867, 11512674, 11564889, 11574537, 11716760, 11864912, 11953364, 11973337, 11991987, 12038622, 12058956, 12126643, 12163591, 12169272, 12209633, 12218154, 12225945, 12388360, 12471621, 12485925, 12538487, 12584113, 12643600, 12649266, 12707271, 12716652, 12748173, 12759450, 12820969, 12855659, 12883201, 12946434, 1331059, 1401924, 14631383, 14645117, 14670967, 15005855, 15047180, 15057743, 15079071, 15084582, 15126743, 15142865, 15143062, 15208657, 15229109, 15240737, 15289496, 15337758, 15350531, 15355994, 15372276, 15387324, 15517885, 15531761, 15688424, 15722553, 15879558, 15917399, 15945132, 15950427, 15958549, 16004996, 16105834, 16107255, 16273337, 16299055, 16306601, 16325549, 16418726, 16455661, 16553947, 16632517, 16701870, 16764699, 16803583, 16809637, 16818736, 16829531, 16870149, 16989899, 17035306, 17040605, 17041011, 17045242, 17189320, 17207890, 17276517, 17362989, 17371260, 17391980, 17565687, 17586662, 17636245, 17823304, 17845418, 17917246, 17932106, 17997161, 18034886, 18045535, 18074095, 18079491, 18178551, 18184679, 18199703, 18221537, 18281166, 18309103, 18316612, 18362169, 18467491, 18669446, 18723827, 18728240, 18772138, 18786178, 18824136, 18850010, 18996370, 19064995, 19132242, 19173296, 19376732, 19411311, 19446037, 19448676, 19648110, 19668231, 19732956, 19733855, 19734226, 19779021, 19786024, 19837667, 19914270, 19966855, 19967052, 20038977, 20053934, 20194077, 20388952, 20696864, 21131967, 21148790, 21255844, 21343296, 21665565, 21895606, 22031506, 22031759, 22043704, 22340043, 22685373, 22772035, 22848596, 22891766, 23314369, 23378578, 23386688, 23637609, 23808420, 23894194, 24048734, 24129565, 24337575, 24554449, 24634218, 24770886, 26340924, 26618242, 27076634, 27371733, 27856305, 28283022, 7876168, 7981153, 8035808, 8175759, 8234276, 8413215, 8413306, 8530498, 8617886, 8878392, 8969274, 8970976, 8999951, 9125224, 9188651, 9271387, 9388261, 9431991, 9461540, 9593012, 9698090, 9731513, 9761780, 9830008]
REL+RELA complex induces transcription of [this gene product] [CytReg, DoRothEA-A, ExTRI, GOA, HTRI, NTNU.Curated, TFactS, TRRUST; PMID 10080530, 10202011, 10233875, 10348816, 10425270, 10462040, 10477716, 10505790, 10506755, 10530453, 10553038, 10582705, 10593907, 10638705, 10677576, 10745031, 10775461, 10775602, 10817569, 10878365, 10928981, 10969814, 10975857, 10995388, 11071890, 11080497, 11096450, 11120852, 11254583, 11297551, 11342414, 11399048, 11410524, 11440632, 11470867, 11512674, 11564889, 11574537, 11716760, 11864912, 11953364, 11973337, 11991987, 12038622, 12058956, 12126643, 12163591, 12169272, 12209633, 12218154, 12225945, 12388360, 12471621, 12485925, 12538487, 12584113, 12643600, 12649266, 12707271, 12716652, 12748173, 12759450, 12820969, 12855659, 12883201, 12946434, 1331059, 1401924, 14631383, 14645117, 14670967, 15005855, 15047180, 15057743, 15079071, 15084582, 15126743, 15142865, 15143062, 15208657, 15229109, 15240737, 15289496, 15337758, 15350531, 15355994, 15372276, 15387324, 15517885, 15531761, 15688424, 15722553, 15879558, 15917399, 15945132, 15950427, 15958549, 16004996, 16105834, 16107255, 16273337, 16299055, 16306601, 16325549, 16418726, 16455661, 16553947, 16632517, 16701870, 16764699, 16803583, 16809637, 16818736, 16829531, 16870149, 16989899, 17035306, 17040605, 17041011, 17045242, 17189320, 17207890, 17276517, 17362989, 17371260, 17391980, 17565687, 17586662, 17636245, 17823304, 17845418, 17917246, 17932106, 17997161, 18034886, 18045535, 18074095, 18079491, 18178551, 18184679, 18199703, 18221537, 18281166, 18309103, 18316612, 18362169, 18467491, 18669446, 18723827, 18728240, 18772138, 18786178, 18824136, 18850010, 18996370, 19064995, 19132242, 19173296, 19376732, 19411311, 19446037, 19448676, 19648110, 19668231, 19732956, 19733855, 19734226, 19779021, 19786024, 19837667, 19914270, 19966855, 19967052, 20038977, 20053934, 20194077, 20388952, 20696864, 21131967, 21148790, 21255844, 21343296, 21665565, 21895606, 22031506, 22031759, 22043704, 22340043, 22685373, 22772035, 22848596, 22891766, 23314369, 23378578, 23386688, 23637609, 23808420, 23894194, 24048734, 24129565, 24337575, 24554449, 24634218, 24770886, 26340924, 26618242, 27076634, 27371733, 27856305, 28283022, 7876168, 7981153, 8035808, 8175759, 8234276, 8413215, 8413306, 8530498, 8617886, 8878392, 8969274, 8970976, 8999951, 9125224, 9188651, 9271387, 9388261, 9431991, 9461540, 9593012, 9698090, 9731513, 9761780, 9830008]

Intercellular roles and location: extracellular, intracellular, ligand, secreted
SIGNOR pathways: Chemokines PDAC
NetPath pathways: Notch

Target: CXCL8 (part 1 of 2)
Identifier: P10145
Protein name: Interleukin-8